Organism: Wolinella succinogenes (strain ATCC 29543 / DSM 1740 / CCUG 13145 / JCM 31913 / LMG 7466 / NCTC 11488 / FDC 602W) (Vibrio succinogenes)

Member: Phosphomethylpyrimidine synthase, gene thiC (WS1941), UniProt Q7M818, EC 4.1.99.17
  5-amino-1-(5-phospho-beta-D-ribosyl)imidazole + S-adenosyl-L-methionine = 4-amino-2-methyl-5-(phosphooxymethyl)pyrimidine + CO + 5'-deoxyadenosine + formate + L-methionine + 3 H(+) [RHEA:24840]
  Cofactors: [4Fe-4S] cluster
  Evidence for the pathway: by sequence model
Member: Thiazole synthase, gene thiG (WS0954), UniProt Q7M9F6, EC 2.8.1.10
  [ThiS sulfur-carrier protein]-C-terminal-Gly-aminoethanethioate + 2-iminoacetate + 1-deoxy-D-xylulose 5-phosphate = [ThiS sulfur-carrier protein]-C-terminal Gly-Gly + 2-[(2R,5Z)-2-carboxy-4-methylthiazol-5(2H)-ylidene]ethyl phosphate + 2 H2O + H(+) [RHEA:26297]
  Location: Cytoplasm
  Evidence for the pathway: by sequence model

Sub-pathway: thiamine phosphate from 4-amino-2-methyl-5-diphosphomethylpyrimidine and 4-methyl-5-(2-phosphoethyl)-thiazole
Step 1 of 1: Thiamine-phosphate synthase, gene thiE (WS0788), UniProt Q7M9N9, EC 2.5.1.3
  2-[(2R,5Z)-2-carboxy-4-methylthiazol-5(2H)-ylidene]ethyl phosphate + 4-amino-2-methyl-5-(diphosphooxymethyl)pyrimidine + 2 H(+) = thiamine phosphate + CO2 + diphosphate [RHEA:47844]
  2-(2-carboxy-4-methylthiazol-5-yl)ethyl phosphate + 4-amino-2-methyl-5-(diphosphooxymethyl)pyrimidine + 2 H(+) = thiamine phosphate + CO2 + diphosphate [RHEA:47848]
  4-methyl-5-(2-phosphooxyethyl)-thiazole + 4-amino-2-methyl-5-(diphosphooxymethyl)pyrimidine + H(+) = thiamine phosphate + diphosphate [RHEA:22328]
  Cofactors: Mg(2+)
  Evidence for the pathway: by sequence model

Pathway: thiamine diphosphate biosynthesis (cofactor biosynthesis) in Wolinella succinogenes (strain ATCC 29543 / DSM 1740 / CCUG 13145 / JCM 31913 / LMG 7466 / NCTC 11488 / FDC 602W) (Vibrio succinogenes).
